IFN-Gamma-mediated suppression of ANGPT2-Tie2 in endothelial cells facilitates tumor vascular normalization during immunotherapy
IFN-γ-mediated suppression of ANGPT2-Tie2 in endothelial cells facilitates tumor vascular normalization during immunotherapy. Zihao Cai, et al. Front Immunol. 2025;16(NA). PMC12075545, F6

IFN-γ-mediated suppression of ANGPT2-Tie2 in endothelial cells facilitates tumor vascular normalization during immunotherapy. Diagrammatic representation of the mechanism by which PD-L1 blockade therapy modulates IFN-γ to influence the tumor vasculature in ECs through the ANGPT2-Tie2 signaling pathway. IFN-γ motivates the JAK1/2-STAT1 signaling pathway, thereby inhibiting the expression of ANGPT2 and Tie2. Following this process, phosphorylated STAT1 binds to the promoter regions of the TEK and ANGPT2 genes, thereby suppressing their gene expression. Furthermore, IFN-γ phosphorylates FOXO1 through activating the PI3K-AKT pathway, thereby reducing the nuclear activation of FOXO1 on the ANGPT2 gene. Consequently, the synthesis of the Tie2 and ANGPT2 proteins is diminished, contributing to the suppression of the ANGPT2-Tie2 signaling pathway. This effect subsequently suppresses the migration, proliferation, and tube formation of ECs, ultimately contributing to the suppression of tumor angiogenesis and vascular destabilization

Text mining of the figure suggests these Homo sapiens genes: ANGPT2, FOXO1, JAK1, STAT1
